AMPD1
Type: protein
Organism: Homo sapiens
Identifier: P23109
Protein name: AMP deaminase 1

Targets:
- AMPD1 up-regulates the quantity of IMP (small molecule) by chemical modification. PMID 1631143, PMID 26321268
- AMPD1 up-regulates the quantity of ammonium (small molecule) by chemical modification. PMID 1631143, PMID 26321268
- AMPD1 down-regulates the quantity of AMP (small molecule) by chemical modification. PMID 26321268
- AMPD1 down-regulates the quantity of adenosine 5'-monophosphate (small molecule) by chemical modification. PMID 1631143
- AMPD1 down-regulates the quantity of water (small molecule) by chemical modification. PMID 26321268